Phospholipid metabolism in Acidovorax ebreus (strain TPSY) (Diaphorobacter sp. (strain TPSY))

Class: Lipid metabolism

Member: Phosphate acyltransferase, gene plsX (Dtpsy_2634), UniProt B9MDR0, EC 2.3.1.274
  a fatty acyl-[ACP] + phosphate = an acyl phosphate + holo-[ACP] [RHEA:42292]
  Location: Cytoplasm
  Function: Catalyzes the reversible formation of acyl-phosphate (acyl-PO(4)) from acyl-[acyl-carrier-protein] (acyl-ACP). This enzyme utilizes acyl-ACP as fatty acyl donor, but not acyl-CoA.
  Evidence for the pathway: by sequence model
